Relations of Homo sapiens FAM86MP in Comparative Toxicogenomics Database, through Pathway Commons

FAM86MP is affected by temozolomide [PMID 31758290].